9 reactions in ModelSEED biochemistry, ordered through shared intermediates.

1. ATP + L-Alanine + Indoleacetate <=> PPi + AMP + H+ + IAA-Ala
  RXN-2944.c, rxn23820; EC 6.3.-.-; dG'0 -7.7 +/- 0.6 kcal/mol (eQuilibrator)
2. ATP + L-Leucine + Indoleacetate <=> PPi + AMP + H+ + IAA-Leu
  RXN-2945.c, rxn23821; EC 6.3.-.-
3. ATP + L-Aspartate + Indoleacetate <=> PPi + AMP + H+ + IAA-Asp
  RXN-2946.c, rxn23822; EC 6.3.-.-; dG'0 -8.9 +/- 0.6 kcal/mol (eQuilibrator)
4. ATP + L-Glutamate + Indoleacetate <=> PPi + AMP + H+ + IAA-Glu
  RXN-2947.c, rxn23823; EC 6.3.-.-; dG'0 -6.7 +/- 0.6 kcal/mol (eQuilibrator)
5. ATP + L-Glutamine + Indoleacetate <=> PPi + AMP + H+ + IAA-Gln
  RXN-2948.c, rxn23824; EC 6.3.-.-
6. ATP + L-Valine + Indoleacetate <=> PPi + AMP + H+ + IAA-Val
  RXN-9083.c, rxn25361; EC 6.3.-.-
7. ATP + L-Phenylalanine + Indoleacetate <=> PPi + AMP + H+ + IAA-Phe
  RXN-9084.c, rxn25362; EC 6.3.-.-
8. ATP + L-Glutamine + Indoleacetate => PPi + AMP + H+
  unnamed reaction, rxn41924
9. ATP + L-Leucine + Indoleacetate => PPi + AMP + H+
  unnamed reaction, rxn46381

These steps belong to the MetaCyc pathway indole-3-acetate inactivation VIII.
Classes: Indole-3-acetate Inactivation; Inactivation; Activation/Inactivation/Interconversion
Contained in: superpathway of indole-3-acetate conjugate biosynthesis